Coenzyme A biosynthesis in Escherichia coli (strain K12 / MC4100 / BW2952)

Class: Cofactor biosynthesis

Sub-pathway: CoA from (R)-pantothenate
Step 1 of 5: Pantothenate kinase, gene coaA (BWG_3638), UniProt C5A0R9, EC 2.7.1.33
  (R)-pantothenate + ATP = (R)-4'-phosphopantothenate + ADP + H(+) [RHEA:16373]
  Location: Cytoplasm
  Evidence for the pathway: by sequence model
Step 4 of 5: Phosphopantetheine adenylyltransferase, gene coaD (BWG_3325), UniProt C4ZXM6, EC 2.7.7.3
  (R)-4'-phosphopantetheine + ATP + H(+) = 3'-dephospho-CoA + diphosphate [RHEA:19801]
  Cofactors: Mg(2+)
  Location: Cytoplasm
  Function: Reversibly transfers an adenylyl group from ATP to 4'-phosphopantetheine, yielding dephospho-CoA (dPCoA) and pyrophosphate.
  Evidence for the pathway: by sequence model
